CDC42: innate immunity interactions
Curated in InnateDB. Organism: Homo sapiens.

- CDC42 interacts with ARHGDIA (physical association). affinity chromatography technology, PMID 17353931; two hybrid, PMID 11368848; coimmunoprecipitation, epithelial cell, embryonic kidney cell line, PMID 24276241; two hybrid, PMID 21900206; affinity chromatography technology, PMID 24276241
- CDC42 interacts with BIRC2 (physical association). pull down, epithelial cell, embryonic kidney cell line, PMID 24276241; surface plasmon resonance array, PMID 24276241; coimmunoprecipitation, epithelial cell, embryonic kidney cell line, PMID 24276241; affinity chromatography technology, PMID 24276241
- CDC42 interacts with ELAVL1 (physical association; CDC42 rna). anti bait coimmunoprecipitation, epithelial cell, cervical cancer cell line, PMID 19322201
- CDC42 interacts with IQGAP1 (physical association). affinity chromatography technology, PMID 12110184; affinity chromatography technology, PMID 8798539; affinity chromatography technology, PMID 8670801; coimmunoprecipitation, PMID 8798539; imaging technique, PMID 8798539; imaging technique, PMID 8670801; coimmunoprecipitation, PMID 8670801; coimmunoprecipitation, myeloblast, promyelocytic leukemia cell line, PMID 21876773; affinity chromatography technology, PMID 15655247
- CDC42 interacts with Pak3 (phosphorylation; CDC42 as stimulator). protein kinase assay, PMID 7559398
- CDC42 physically interacts with PAK3 (physical interaction). pull down, fibroblast, PMID 10866202; two hybrid, PMID 20936779; two hybrid, PMID 11157984
- Complex of 3 interactors (physical association). pull down, PMID 11260256
- Complex of 4 interactors (physical association). anti bait coimmunoprecipitation, astrocyte, glioma cell line, PMID 12377780
- IQGAP1 physically interacts with CDC42 (physical interaction). pull down, PMID 8798539; pull down, PMID 8670801; pull down, PMID 8702968; pull down, PMID 9182573; pull down, PMID 9535855; pull down, PMID 17563371
- PAK1 physically interacts with CDC42 (physical interaction). pull down, PMID 7744004; pull down, neutrophil, PMID 10224076; two hybrid, PMID 20936779; pull down, PMID 9535855; pull down, PMID 12650940; pull down, PMID 10360579; pull down, PMID 10684602; pull down, PMID 24276241; affinity chromatography technology, PMID 15864311; affinity chromatography technology, PMID 12944407
- PARD6A interacts with CDC42 (physical association). two hybrid, PMID 10934474; two hybrid, PMID 11260256; pull down, PMID 11260256; affinity chromatography technology, PMID 10873802; affinity chromatography technology, PMID 14676191
- PARD6B interacts with CDC42 (physical association). two hybrid, PMID 11260256; pull down, PMID 11260256; affinity chromatography technology, PMID 10934474; affinity chromatography technology, PMID 14676191; affinity chromatography technology, PMID 23439680
- PARD6G interacts with CDC42 (physical association). two hybrid, PMID 11260256; pull down, PMID 11260256; affinity chromatography technology, PMID 14676191
- PRKCZ interacts with CDC42 (physical association). anti tag coimmunoprecipitation, fibroblast, kidney, PMID 10873802; pull down, PMID 10733591
- Pak3 physically interacts with CDC42 (physical interaction). pull down, PMID 7559398; pull down, PMID 14505571
- STAU1 interacts with CDC42 (physical association). tandem affinity purification, epithelial cell, embryonic kidney cell line, PMID 15121898